MNXR191746: laccase

Reaction: 2 gossypol + 2 H2O = O2 + 4 Hemigossypol
Mass and charge balanced.
EC numbers: 1.10.3.2 (laccase)

The same reaction in each source database:
- MetaCyc RXN-9048: 4 hemigossypol + dioxygen => 2 gossypol + 2 H2O
